Drug: Apomorphine (BAN)
KEGG drug D07460
Also called: Uprima (TN)

## Properties
  Formula: C17H17NO2
  Exact mass: 267.1259
  Mol weight: 267.3224

## Efficacy
  Antiparkinsonian, Emetic, Impotence therapy, Dopamine receptor agonist

## Targets
  DRD1
  DRD2

## Pathways of the targets
  Neuroactive ligand-receptor interaction (hsa04080)
  Dopaminergic synapse (hsa04728)
  Parkinson disease (hsa05012)

## Interactions
  Drug interaction

## Class
  Neuropsychiatric agent
  DG01472  Dopamine agonist
  DG01467  Dopamine D1-receptor agonist
  DG01468  Dopamine D2-receptor agonist
  DG01967  Antiparkinson agent

## Classification
  Anatomical Therapeutic Chemical (ATC) classification > G GENITO URINARY SYSTEM AND SEX HORMONES > G04 UROLOGICALS > G04B UROLOGICALS > G04BE Drugs used in erectile dysfunction > G04BE07 Apomorphine
  Anatomical Therapeutic Chemical (ATC) classification > N NERVOUS SYSTEM > N04 ANTI-PARKINSON DRUGS > N04B DOPAMINERGIC AGENTS > N04BC Dopamine agonists > N04BC07 Apomorphine
  Target-based classification of drugs > G Protein-coupled receptors > Rhodopsin family > Dopamine > DRD1
  Target-based classification of drugs > G Protein-coupled receptors > Rhodopsin family > Dopamine > DRD2

## Comment
  Morphine decomposition
  Isoquinoline alkaloid
  ATC code: G04BE07 N04BC07
  Chemical structure group: DG00486
  Product (DG00486): D02004<JP/US>

## Cross-references
  CAS: 58-00-4
  PubChem: 51091791
  ChEMBL: CHEMBL53
  DrugBank: DB00714
  PDB-CCD: OR9[PDBj]
  LigandBox: D07460
  NIKKAJI: J4.588H
